# Quillaic acid 3-O-beta-D-xylosyl-1,3-(beta-D-galactosyl-1,2)-beta-D-glucuronide-28-O-alpha-L-rhamnosyl-1,2-beta-D-fucoside
KEGG compound C22658
Also called: Quillaic acid 3-O-beta-D-Xyl-(1->3)-[beta-D-Gal-(1->2)]-beta-D-GlcA-28-O-alpha-L-Rha-(1->2)-beta-D-Fuc

Properties
  Formula: C59H92O28
  Exact mass: 1248.5775
  Mol weight: 1249.34

Reactions
  Quillaic acid 3-O-beta-D-xylosyl-1,3-(beta-D-galactosyl-1,2)-beta-D-glucuronide-28-O-beta-D-fucoside + UDP-L-rhamnose <=> Quillaic acid 3-O-beta-D-xylosyl-1,3-(beta-D-galactosyl-1,2)-beta-D-glucuronide-28-O-alpha-L-rhamnosyl-1,2-beta-D-fucoside + UDP (R13157, EC 2.4.1.-)
  Quillaic acid 3-O-beta-D-xylosyl-1,3-(beta-D-galactosyl-1,2)-beta-D-glucuronide-28-O-alpha-L-rhamnosyl-1,2-beta-D-fucoside + UDP-D-xylose <=> Quillaic acid 3-O-beta-D-xylosyl-1,3-(beta-D-galactosyl-1,2)-beta-D-glucuronide-28-O-beta-D-xylosyl-1,4-alpha-L-rhamnosyl-1,2-beta-D-fucoside + UDP (R13159, EC 2.4.2.-)

Pathways
  Biosynthesis of various plant secondary metabolites (map00999)
  Metabolic pathways (map01100)
  Biosynthesis of secondary metabolites (map01110)

Modules
  QS-7 biosynthesis, 2,3-epoxysqualene => QS-7 (M00971)

Cross-references
  PubChem: 497620017
